Biosynthesis of Guanitoxin Enables Global Environmental Detection in Freshwater Cyanobacteria
Biosynthesis of Guanitoxin Enables Global Environmental Detection in Freshwater Cyanobacteria. Stella T. Lima, et al. J Am Chem Soc. ;144(21):9372-9379. PMC9247102, F2

Discovery of a candidate gnt biosynthetic gene cluster (BGC) via sequencing a guanitoxin-producing cyanobacterium. (A) Annotation of the assembled 5.24 Mbp Sphaerospermopsis torques-reginae ITEP-024 genome using antiSMASH v6.0 detected 11 candidate BGCs, while a single candidate guanitoxin BGC was identified via colocalization of relevant candidate enzyme activities. The figure was produced with Circos v0.69-8. The background S. torques-reginae image is used with permission from Dr. Vera Werner. (B) Organization of the guanitoxin BGC. The gnt locus figure was designed from NCBI accession CP080598.1 (this work) using Clinker v0.0.21.gnt BGC deposited under MIBiG accession number BGC0002148. (C) Guanitoxin biosynthetic pathway in S. torques-reginae ITEP-024. Individual Gnt enzymes are color-coded after their encoding gnt gene as per (B).
